Pathway figure: miR-1908 Dysregulation in Human Cancers
Paper: miR-1908 Dysregulation in Human Cancers. Jinze Shen, et al. Front Oncol. 2022;12:857743. PMC9021824, F2
Possible Homo sapiens genes, matched automatically to the figure's text: MEF2C, JUND, SRSF3, NKIRAS2, PTEN

Caption: miR-1908-5p is involved in the regulation of multiple signaling pathways. miR-1908-5p plays an important role in the MAPK signaling pathway and PI3k/Akt signaling pathway. The positive feedback loop of NF-κB/miR-1908-5p/NKIRAS2/NF-κB enhances the promoting effect of the SRSF3/TAK1/NF-κB axis on the expression of miR-1908-5p.
